Enzyme-linked Receptors
KEGG BRITE hierarchy ko01020

Receptor tyrosine kinases:
RTK class I (EGF receptor family)
  K04361  EGFR, ERBB1; epidermal growth factor receptor [EC:2.7.10.1]
  K05083  ERBB2, HER2; receptor tyrosine-protein kinase erbB-2 [EC:2.7.10.1]
  K05084  ERBB3, HER3; receptor tyrosine-protein kinase erbB-3 [EC:2.7.10.1]
  K05085  ERBB4, HER4; receptor tyrosine-protein kinase erbB-4 [EC:2.7.10.1]
RTK class II (Insulin receptor family)
  K04527  INSR; insulin receptor [EC:2.7.10.1]
  K05086  INSRR; insulin receptor-related receptor [EC:2.7.10.1]
  K05087  IGF1R; insulin-like growth factor 1 receptor [EC:2.7.10.1]
  K05088  ROS1; proto-oncogene tyrosine-protein kinase ROS [EC:2.7.10.1]
RTK class III (PDGF receptor family)
  K04363  PDGFRA; platelet-derived growth factor receptor alpha [EC:2.7.10.1]
  K05089  PDGFRB; platelet-derived growth factor receptor beta [EC:2.7.10.1]
  K05090  CSF1R, FMS; macrophage colony-stimulating factor 1 receptor [EC:2.7.10.1]
  K05091  KIT, SCFR; proto-oncogene tyrosine-protein kinase Kit [EC:2.7.10.1]
  K05092  FLT3, FLK2; fms-related tyrosine kinase 3 [EC:2.7.10.1]
RTK class IV (FGF receptor family)
  K04362  FGFR1; fibroblast growth factor receptor 1 [EC:2.7.10.1]
  K05093  FGFR2; fibroblast growth factor receptor 2 [EC:2.7.10.1]
  K05094  FGFR3; fibroblast growth factor receptor 3 [EC:2.7.10.1]
  K05095  FGFR4; fibroblast growth factor receptor 4 [EC:2.7.10.1]
RTK class V (VEGF receptor family)
  K05096  FLT1, VEGFR1; FMS-like tyrosine kinase 1 [EC:2.7.10.1]
  K05097  FLT4, VEGFR3; FMS-like tyrosine kinase 4 [EC:2.7.10.1]
  K05098  KDR, VEGFR2; kinase insert domain protein receptor [EC:2.7.10.1]
RTK class VI (HGF receptor family)
  K05099  MET, HGFR; proto-oncogene tyrosine-protein kinase Met [EC:2.7.10.1]
  K05100  MST1R, RON; macrophage-stimulating 1 receptor [EC:2.7.10.1]
RTK class VII (TRK receptor family)
  K03176  NTRK1, TRKA; neurotrophic tyrosine kinase receptor type 1 [EC:2.7.10.1]
  K04360  NTRK2, TRKB; neurotrophic tyrosine kinase receptor type 2 [EC:2.7.10.1]
  K05101  NTRK3, TRKC; neurotrophic tyrosine kinase, receptor type 3 [EC:2.7.10.1]
RTK class VIII (EPH receptor family)
  K05102  EPHA1, EPH; Eph receptor A1 [EC:2.7.10.1]
  K05103  EPHA2, ECK; Eph receptor A2 [EC:2.7.10.1]
  K05104  EPHA3, HEK, TYRO4; Eph receptor A3 [EC:2.7.10.1]
  K05105  EPHA4, SEK, TYRO1; Eph receptor A4 [EC:2.7.10.1]
  K05106  EPHA5, EHK1, TYRO4; Eph receptor A5 [EC:2.7.10.1]
  K05107  EPHA6, EHK2; Eph receptor A6 [EC:2.7.10.1]
  K05108  EPHA7, EHK3, HEK11; EphA7 [EC:2.7.10.1]
  K05109  EPHA8, EEK; Eph receptor A8 [EC:2.7.10.1]
  K08897  EPHA10; Eph receptor A10 [EC:2.7.10.1]
  K05110  EPHB1, ELK, NET; Eph receptor B1 [EC:2.7.10.1]
  K05111  EPHB2, ERK, DRT; Eph receptor B2 [EC:2.7.10.1]
  K05112  EPHB3, HEK2, ETK2; Eph receptor B3 [EC:2.7.10.1]
  K05113  EPHB4, HTK; Eph receptor B4 [EC:2.7.10.1]
  K05114  EPHB6; Eph receptor B6 [EC:2.7.10.1]
RTK class IX (AXL receptor family)
  K05115  AXL, UFO; AXL receptor tyrosine kinase [EC:2.7.10.1]
  K05116  TYRO3, RSE; TYRO3 protein tyrosine kinase 3 [EC:2.7.10.1]
  K05117  MERTK, MER; c-mer proto-oncogene tyrosine kinase [EC:2.7.10.1]
RTK class X (LTK receptor family)
  K05118  LTK; leukocyte tyrosine kinase [EC:2.7.10.1]
  K05119  ALK; anaplastic lymphoma kinase [EC:2.7.10.1]
RTK class XI (TIE receptor family)
  K05120  TIE1; tyrosine kinase receptor 1 [EC:2.7.10.1]
  K05121  TEK, TIE2; endothelial-specific receptor tyrosine kinase [EC:2.7.10.1]
RTK class XII (ROR receptor family)
  K05122  ROR1, NTRKR1; receptor tyrosine kinase-like orphan receptor 1 [EC:2.7.10.1]
  K05123  ROR2, NTRKR2; receptor tyrosine kinase-like orphan receptor 2 [EC:2.7.10.1]
RTK class XIII (DDR receptor family)
  K05124  DDR1, NEP; discoidin domain receptor family member 1 [EC:2.7.10.1]
  K05125  DDR2, TKT; discoidin domain receptor family member 2 [EC:2.7.10.1]
RTK class XIV (RET receptor family)
  K05126  RET; proto-oncogene tyrosine-protein kinase Ret [EC:2.7.10.1]
RTK class XV (KLG receptor family)
  K05127  PTK7, CCK4; PTK7 protein tyrosine kinase 7 [EC:2.7.10.1]
RTK class XVI (RYK receptor family)
  K05128  RYK; RYK receptor-like tyrosine kinase [EC:2.7.10.1]
RTK class XVII (MuSK receptor family)
  K05129  MUSK; muscle, skeletal, receptor tyrosine kinase [EC:2.7.10.1]

Receptor serine/threonine kinases:
Type I TGF-beta receptor
  K04674  TGFBR1, ALK5; TGF-beta receptor type-1 [EC:2.7.11.30]
  K04673  BMPR1A, ALK3; bone morphogenetic protein receptor type-1A [EC:2.7.11.30]
  K13578  BMPR1B, ALK6; bone morphogenetic protein receptor type-1B [EC:2.7.11.30]
  K13579  BMPR1N; bone morphogenetic protein receptor type-1, invertebrate
  K04675  ACVR1, ALK2; activin receptor type-1 [EC:2.7.11.30]
  K13594  ACVRL1, ALK1; activin receptor-like kinase 1 [EC:2.7.11.30]
  K13567  ACVR1B, ALK4; activin receptor type-1B [EC:2.7.11.30]
  K13568  ACVR1C, ALK7; activin receptor type-1C [EC:2.7.11.30]
  K13569  TGFBRN; TGF-beta receptor, invertebrate
Type II TGF-beta receptor
  K04670  ACVR2A; activin receptor type-2A [EC:2.7.11.30]
  K13596  ACVR2B; activin receptor type-2B [EC:2.7.11.30]
  K13597  ACVR2N; activin receptor type-2, invertebrate
  K04388  TGFBR2; TGF-beta receptor type-2 [EC:2.7.11.30]
  K04671  BMPR2; bone morphogenetic protein receptor type-2 [EC:2.7.11.30]
  K04672  AMHR2; anti-mullerian hormone receptor type-2 [EC:2.7.11.30]
